# TNF receptor-associated factor 2
KEGG ortholog K03173
Symbol: TRAF2
EC: 2.3.2.27

Pathways:
  MAPK signaling pathway (map04010)
  NF-kappa B signaling pathway (map04064)
  Sphingolipid signaling pathway (map04071)
  Mitophagy - animal (map04137)
  Protein processing in endoplasmic reticulum (map04141)
  Apoptosis (map04210)
  Necroptosis (map04217)
  Osteoclast differentiation (map04380)
  NOD-like receptor signaling pathway (map04621)
  RIG-I-like receptor signaling pathway (map04622)
  IL-17 signaling pathway (map04657)
  TNF signaling pathway (map04668)
  Adipocytokine signaling pathway (map04920)
  Non-alcoholic fatty liver disease (map04932)
  Alzheimer disease (map05010)
  Amyotrophic lateral sclerosis (map05014)
  Huntington disease (map05016)
  Spinocerebellar ataxia (map05017)
  Pathways of neurodegeneration - multiple diseases (map05022)
  Pathogenic Escherichia coli infection (map05130)
  Shigellosis (map05131)
  Salmonella infection (map05132)
  Yersinia infection (map05135)
  Hepatitis C (map05160)
  Human cytomegalovirus infection (map05163)
  Kaposi sarcoma-associated herpesvirus infection (map05167)
  Herpes simplex virus 1 infection (map05168)
  Epstein-Barr virus infection (map05169)
  Human immunodeficiency virus 1 infection (map05170)
  Pathways in cancer (map05200)
  Viral carcinogenesis (map05203)
  Small cell lung cancer (map05222)
  Lipid and atherosclerosis (map05417)

Functional classification:
  KEGG Orthology (KO) > Brite Hierarchies > Protein families: genetic information processing > Messenger RNA biogenesis
  KEGG Orthology (KO) > Brite Hierarchies > Protein families: genetic information processing > Ubiquitin system
  Enzymes > 2. Transferases > 2.3  Acyltransferases > 2.3.2  Aminoacyltransferases > 2.3.2.27  RING-type E3 ubiquitin transferase
  Messenger RNA biogenesis > Eukaryotic type > mRNA surveillance and transport factors > mRNA cycle factors > Stress granule specific factors
  Ubiquitin system > Ubiquitin ligases (E3) > Single Ring-finger type E3 > TRAF proteins

Genes in model organisms:
  Homo sapiens (human): TRAF2
  Mus musculus (house mouse): Traf2
  Rattus norvegicus (rat): Traf2
  Danio rerio (zebrafish): LOC100005446, traf2b, traf2a

References:
  He L et al. TRAF3 forms heterotrimers with TRAF2 and modulates its ability to mediate NF-{kappa}B activation. J Biol Chem 279:55855-65 (2004) doi:10.1074/jbc.M407284200
  Mauro C et al. Central role of the scaffold protein tumor necrosis factor receptor-associated factor 2 in regulating endoplasmic reticulum stress-induced apoptosis. J Biol Chem 281:2631-8 (2006) doi:10.1074/jbc.M502181200
  Zhou AY et al. IKKepsilon-mediated tumorigenesis requires K63-linked polyubiquitination by a cIAP1/cIAP2/TRAF2 E3 ubiquitin ligase complex. Cell Rep 3:724-33 (2013) doi:10.1016/j.celrep.2013.01.031
  Song HY and Donner DB. Association of a RING finger protein with the cytoplasmic domain of the human type-2 tumour necrosis factor receptor. Biochem J 309 ( Pt 3):825-9 (1995) PMID:7639698
